Variant: PIGL deficiency
KEGG variant 9487v1, Homo sapiens
Type: Loss of function
Gene: PIGL  N-acetylglucosaminyl-phosphatidylinositol de-N-acetylase isoform 1

## Variations
  mutations; OmimVar: 605947

## Networks
  GPI-anchor biosynthesis (nt06018)

## Diseases
  CHIME syndrome (H01487)

## References
  Ng BG et al. Mutations in the glycosylphosphatidylinositol gene PIGL cause CHIME syndrome. Am J Hum Genet 90:685-8 (2012) PMID:22444671
